Kinase: HSPA5 (heat shock protein family A (Hsp70) member 5)
Species: Homo sapiens
Database: PhosphoSitePlus kinase-substrate dataset
Notation: residue and position, then seven residues on each side, with modifiable residues in lower case

Substrates (1):
- HSPA5 (heat shock protein family A (Hsp70) member 5): T229 VFDLGGGtFDVSLLT in HSP70 (in vitro)
